Pathway: pentose phosphate pathway
Organism: Maridesulfovibrio salexigens (strain ATCC 14822 / DSM 2638 / NCIMB 8403 / VKM B-1763) (Desulfovibrio salexigens)

Class: Carbohydrate degradation

Sub-pathway: D-glyceraldehyde 3-phosphate and beta-D-fructose 6-phosphate from D-ribose 5-phosphate and D-xylulose 5-phosphate (non-oxidative stage)
Step 2 of 3: Transaldolase, gene tal (Desal_3009), UniProt C6C0W4, EC 2.2.1.2
  D-sedoheptulose 7-phosphate + D-glyceraldehyde 3-phosphate = D-erythrose 4-phosphate + beta-D-fructose 6-phosphate [RHEA:17053]
  Location: Cytoplasm
  Evidence for the pathway: by sequence model
